Target: DDI2
Organism: Homo sapiens
Identifier: Q5TDH0
Protein name: Protein DDI1 homolog 2

Regulation collected from pathway and interaction resources:
1. FOXP3 (Forkhead box protein P3) regulates transcription of DDI2 [HTRIdb; PMID 20554955]
2. SMARCA4 (SWI/SNF-related matrix-associated actin-dependent regulator of chromatin subfamily A member 4) regulates transcription of DDI2 [PAZAR; PMID 19505939]
3. hsa-miR-205-3p targets the mRNA of DDI2 [miRTarBase; PMID 35783157]

Intercellular roles and location: intracellular